Reaction pathways for human CE-1-catalyzed hydrolysis of (–)-cocaine
Catalytic reaction mechanism for drug metabolism in human carboxylesterase-1: Cocaine hydrolysis pathway. Jianzhuang Yao, et al. Mol Pharm. ;15(9):3871-3880. PMC7737239, F1

Reaction pathways for human CE-1-catalyzed hydrolysis of (–)-cocaine. (A) Acylation process without existence of a tetrahedral intermediate: Reactant State (RS), and Acyl-Enzyme (AE) + Methanol (CH3OH). (B) Deacylation process without existence of a tetrahedral intermediate: Acyl-Enzyme (AE) + H2O, and Product State (PS).
